# KIN28

Organism: Saccharomyces cerevisiae
Source: iPTMnet
Note: the organism is that of the substrates

Substrates (phosphorylation sites) (4):
- FPR4 (peptidylprolyl isomerase FPR4): S80 (PhosphoGRID); S82 (PhosphoGRID); PMID 11875433, 17330950, 17563356, 18407956, 19684113, 19779198, 19795423, 19823750, 20489023, 20702584, 21126336, 21177495
- GAL4 (galactose-responsive transcription factor GAL4): S837 (PhosphoGRID); PMID 10360183, 1961715
- MED4 (Med4p): T237 (PhosphoGRID); T237 (UniProt); PMID 14988503, 15126497, 17287358, 17330950, 17563356, 19795423
- RPO21 (DNA-directed RNA polymerase II core subunit RPO21): S1546 (PhosphoGRID); S1553 (PhosphoGRID); S1560 (PhosphoGRID); S1562 (PhosphoGRID); S1567 (PhosphoGRID); S1569 (PhosphoGRID); S1574 (PhosphoGRID); S1576 (PhosphoGRID); S1581 (PhosphoGRID); S1583 (PhosphoGRID); S1588 (PhosphoGRID); S1590 (PhosphoGRID); S1595 (PhosphoGRID); S1597 (PhosphoGRID); S1602 (PhosphoGRID); S1604 (PhosphoGRID); S1609 (PhosphoGRID); S1611 (PhosphoGRID); S1616 (PhosphoGRID); S1618 (PhosphoGRID); S1623 (PhosphoGRID); S1625 (PhosphoGRID); S1630 (PhosphoGRID); S1632 (PhosphoGRID); S1637 (PhosphoGRID); S1639 (PhosphoGRID); S1644 (PhosphoGRID); S1646 (PhosphoGRID); S1651 (PhosphoGRID); S1653 (PhosphoGRID); S1658 (PhosphoGRID); S1665 (PhosphoGRID); S1667 (PhosphoGRID); S1672 (PhosphoGRID); S1674 (PhosphoGRID); S1679 (PhosphoGRID); S1681 (PhosphoGRID); S1686 (PhosphoGRID); S1688 (PhosphoGRID); S1693 (PhosphoGRID); S1700 (PhosphoGRID); S1702 (PhosphoGRID); S1707 (PhosphoGRID); S1714 (PhosphoGRID); PMID 10594013, 11018013, 11390638, 12972617, 20818391, 9237170, 19450536, 19679665, 20835241
